dapA-nlpB
Escherichia coli K-12 MG1655, RegulonDB 14.5

Location: 2597831-2599760, reverse strand
Promoter sequences: the transcription start is the capital letter

Genes in order:
1. dapA (b2478): 4-hydroxy-tetrahydrodipicolinate synthase
2. bamC (b2477): outer membrane protein assembly factor BamC

Transcription units:
- bamC, from promoter bamCp (sigma24), start -149 from bamC, sequence acgcgttattaatcagcgtctgatgccattacacaacaaactatttgtcgaacccaatccAatcccggtgaaatgggcatg; ends at a mapped terminator. Weak evidence, PMID 11274153, 1885529, 31964733.
- dapA, bamC, from promoter dapAp (sigma70), start -24 from dapA, sequence aacaatcagaacggttctgtctgcttgcttttaatgccataccaaacgtaccattgagacActtgtttgcacagaggatgg; ends at a mapped terminator. Strong evidence, PMID 1885529.
